MNXR145248: 17-beta-hydroxysteroid dehydrogenase

Reaction: NADH (MNXM10) + H(+) (MNXM1) + androst-4-ene-3,17-dione (MNXM730402) = testosterone (MNXM1363892) + NAD(+) (MNXM8)
Mass and charge balanced.
Compounds:
- NADH (MNXM10; chebi:57945), C21H27N7O14P2, charge -2, SMILES NC(=O)C1=CN([C@@H]2O[C@H](COP(=O)([O-])OP(=O)([O-])OC[C@H]3O[C@@H](N4C=NC5=C4N=CN=C5N)[C@H](O)[C@@H]3O)[C@@H](O)[C@H]2O)C=CC1
- H(+) (MNXM1; mnx:PROTON), H, charge 1, SMILES [H+]
- androst-4-ene-3,17-dione (MNXM730402; chebi:16422), C19H26O2, charge 0, SMILES C[C@]12CCC(=O)C=C1CC[C@@H]1[C@@H]2CC[C@]2(C)C(=O)CC[C@@H]12
- testosterone (MNXM1363892; chebi:17347), C19H28O2, charge 0, SMILES C[C@]12CC[C@H]3[C@@H](CCC4=CC(=O)CC[C@@]43C)[C@@H]1CC[C@@H]2O
- NAD(+) (MNXM8; chebi:57540), C21H26N7O14P2, charge -1, SMILES NC(=O)C1=CC=C[N+]([C@@H]2O[C@H](COP(=O)([O-])OP(=O)([O-])OC[C@H]3O[C@@H](N4C=NC5=C4N=CN=C5N)[C@H](O)[C@@H]3O)[C@@H](O)[C@H]2O)=C1
EC numbers: 1.1.1.210 (3beta-(or 20alpha)-hydroxysteroid dehydrogenase); 1.1.1.239 (3alpha-(17beta)-hydroxysteroid dehydrogenase (NAD(+))); 1.1.1.357 (3alpha-hydroxysteroid 3-dehydrogenase); 1.1.1.51 (3(or 17)beta-hydroxysteroid dehydrogenase); 1.1.1.62 (17beta-estradiol 17-dehydrogenase); 1.1.1.63 (Transferred entry: 1.1.1.239)

The same reaction in each source database:
- BiGG HSD17B2r (17-beta-hydroxysteroid dehydrogenase): Nicotinamide adenine dinucleotide + Tststerone c = H+ + Nicotinamide adenine dinucleotide - reduced + Androst-4-ene-3,17-dione
- KEGG R01836 (testosterone:NAD+ 17-oxidoreductase): Testosterone + NAD+ <=> Androstenedione + NADH + H+
- MetaCyc TESTOSTERONE-17-BETA-DEHYDROGENASE-RXN: testosterone + NAD+ <=> androstenedione + NADH + H+
- Rhea 14929: testosterone + NAD(+) = androst-4-ene-3,17-dione + NADH + H(+)
- SABIO-RK 1915: NAD+ + Testosterone = NADH + H+ + Androst-4-ene-3,17-dione
- ModelSEED rxn01336 (Testosterone:NAD+ 17-oxidoreductase; 17-ketoreductase; 17beta-HSD; 17beta-hydroxysteroid:NAD+ 17-oxidoreductase; 3-alpha (17-beta)-hydroxysteroid dehydrogenase (NAD+); R01836; Testosterone:NAD+ oxidoreductase; testosterone 17beta-dehydrogenase): NAD + Testosterone = NADH + H+ + Androstenedione
- ModelSEED rxn31863 (3-alpha (17-beta)-hydroxysteroid dehydrogenase (NAD+); 17-ketoreductase; 17beta-HSD; 17beta-hydroxysteroid:NAD+ 17-oxidoreductase; Testosterone:NAD+ 17-oxidoreductase; Testosterone:NAD+ oxidoreductase; rxn2_x; testosterone 17beta-dehydrogenase): NAD + Testosterone = NADH + H+ + Androstenedione
- ModelSEED rxn31878 (3-alpha (17-beta)-hydroxysteroid dehydrogenase (NAD+); 17-ketoreductase; 17beta-HSD; 17beta-hydroxysteroid:NAD+ 17-oxidoreductase; Testosterone:NAD+ 17-oxidoreductase; Testosterone:NAD+ oxidoreductase; rxn2_m; testosterone 17beta-dehydrogenase): NAD + Testosterone = NADH + H+ + Androstenedione
- VMH HSD17B2r: h + Nicotinamide adenine dinucleotide - reduced + androst-4-ene-3,17-dione => Nicotinamide adenine dinucleotide + testosterone
